Protein: PML (PML nuclear body scaffold)
Species: Homo sapiens
Database: PhosphoSitePlus regulatory sites
Protein type: Nucleolus; Oncoprotein; SUMO LIGASE; SUMO conjugating system; SUMO ligase; Transcription factor; Tumor suppressor; Ubiquitin conjugating system
UniProt: P29590

Modified sites with a known effect (24):
- S8 phosphorylation: MEPAPARsPRPQQDP | function: sumoylation | process: apoptosis, altered | note: induces sumoylation | PMID 19015637
- T28 phosphorylation: PTMPPPEtPSEGRQP | function: protein stabilization | process: apoptosis, altered | note: Phosphorylation of PML is associated with enhanced sumoylation and apoptosis induced by As2O3. | PMID 15093545
- S36 phosphorylation: PSEGRQPsPSPSPTE | function: protein stabilization | process: apoptosis, altered | note: Phosphorylation of PML is associated with enhanced sumoylation and apoptosis induced by As2O3. | PMID 15093545
- S38 phosphorylation: EGRQPSPsPSPTERA | function: protein stabilization | process: apoptosis, altered | note: Phosphorylation of PML is associated with enhanced sumoylation and apoptosis induced by As2O3. | PMID 15093545
- S40 phosphorylation: RQPSPSPsPTERAPA | function: protein stabilization | process: apoptosis, altered | note: Phosphorylation of PML is associated with enhanced sumoylation and apoptosis induced by As2O3. | PMID 15093545
- K65 sumoylation: QQCQAEAkCPKLLPC | function: sumoylation; protein degradation; molecular association, regulation; ubiquitination; intracellular localization; phosphorylation | process: carcinogenesis, induced; cell differentiation, induced; transcription, induced | protein binding: PIAS1 (induced); CK2A1 (induced); SUMO1 (induced); RNF4 (induced) | PMID 10779416; 17989716; 18408733; 19106612; 19380586; 22406621; 23542129; 27099310; 37243155; 9756909
- S117 phosphorylation: ESLQRRLsVYRQIVD | process: apoptosis, induced | PMID 12402044
- K160 sumoylation: EAHQWFLkHEARPLA | domain zf-B_box | function: sumoylation; protein degradation; molecular association, regulation; ubiquitination; intracellular localization; phosphorylation | process: cell differentiation, inhibited; carcinogenesis, induced; cell differentiation, induced; transcription, induced; transcription, inhibited; cell growth, altered | protein binding: MDM2 (disrupted); PSME1 (induced); PIAS1 (induced); CK2A1 (induced); SUMO1 (induced); RNF4 (induced) | PMID 10779416; 11413191; 12759344; 12885887; 15710327; 17989716; 18408733; 19106612; 19380586; 20205709; 22406621; 23542129; 27099310; 27903803; 37243155; 9756909
- K401 ubiquitylation: KDAAVSKkASPEAAS | domain DUF3583 | function: protein degradation | process: cell differentiation, induced | PMID 18408733
- S403 phosphorylation: AAVSKKAsPEAASTP | domain DUF3583 | process: carcinogenesis, altered | PMID 20832753
- T409 phosphorylation: ASPEAAStPRDPIDV | domain DUF3583 | process: carcinogenesis, altered | PMID 20832753
- K487 sumoylation: SQTQCPRkVIKMESE | domain DUF3583 | function: intracellular localization | process: transcription, induced | PMID 23542129; 9885291
- K487 acetylation: SQTQCPRkVIKMESE | domain DUF3583 | function: sumoylation | process: cell cycle regulation; apoptosis, induced | PMID 18621739
- K490 sumoylation: QCPRKVIkMESEEGK | domain DUF3583 | function: sumoylation; protein degradation; molecular association, regulation; ubiquitination; intracellular localization | process: cell differentiation, induced; transcription, induced | protein binding: PIAS1 (induced); SUMO1 (induced) | PMID 10779416; 17989716; 18408733; 19106612; 19380586; 20205709; 23542129; 27099310; 30201799; 37243155; 9756909; 9885291
- S505 phosphorylation: EARLARSsPEQPRPS | domain DUF3583 | function: molecular association, regulation | protein binding: C/EBP-epsilon (induced) | PMID 17989716
- K515 acetylation: QPRPSTSkAVSPPHL | domain DUF3583 | function: sumoylation | process: cell cycle regulation; apoptosis, induced | PMID 18621739
- S518 phosphorylation: PSTSKAVsPPHLDGP | domain DUF3583 | function: protein degradation; molecular association, regulation; ubiquitination; phosphorylation | process: carcinogenesis, induced; carcinogenesis, inhibited; cell growth, induced; cell motility, induced; apoptosis, inhibited; transcription, induced; signaling pathway regulation | protein binding: C/EBP-epsilon (induced); PIN1 (induced); KLHL20 (induced) | note: induces S6K phosphorylation and hence mTOR/HIF signaling pathway; induces GLUT1 expression, induces HIF1 signaling and tumor hypoxia | PMID 17989716; 21840486; 25293974
- S527 phosphorylation: PHLDGPPsPRSPVIG | domain DUF3583 | function: molecular association, regulation | protein binding: C/EBP-epsilon (induced) | PMID 17989716
- S530 phosphorylation: DGPPSPRsPVIGSEV | domain DUF3583 | function: protein stabilization | process: apoptosis, altered | note: Phosphorylation of PML is associated with enhanced sumoylation and apoptosis induced by As2O3. | PMID 15093545
- S560 phosphorylation: EERVVVIsSSEDSDA | domain DUF3583 | function: molecular association, regulation | protein binding: SUMO2 (induced); SUMO1 (induced); SUMO3 (induced) | note: PML interaction with  SUMO-modified  protein partners  and  PML nuclear bodies maturation | PMID 19217413; 19380586
- S561 phosphorylation: ERVVVISsSEDSDAE | domain DUF3583 | function: molecular association, regulation | protein binding: SUMO2 (induced); SUMO1 (induced); SUMO3 (induced) | note: PML interaction with  SUMO-modified  protein partners  and  PML nuclear bodies maturation | PMID 19217413; 19380586
- S562 phosphorylation: RVVVISSsEDSDAEN | domain DUF3583 | function: molecular association, regulation | protein binding: SUMO2 (induced); SUMO1 (induced); SUMO3 (induced) | note: PML interaction with  SUMO-modified  protein partners  and  PML nuclear bodies maturation | PMID 19217413; 19380586
- S565 phosphorylation: VISSSEDsDAENSSS | domain DUF3583 | function: protein degradation; molecular association, regulation | process: apoptosis, inhibited; cell growth, altered | protein binding: SUMO2 (induced); SUMO1 (induced); SUMO3 (induced) | PMID 16873060; 19380586
- K616 sumoylation: PLVFFDLkIDNETQK | function: molecular association, regulation | protein binding: PIAS1 (induced) | note: regulators of host immunity to virus infection of HSV1 | PMID 27099310
